# RNF6 (ring finger protein 6)

Organism: Homo sapiens
Source: CollecTRI2
Regulator class: candidate transcription cofactor
Content: signed links from curated resources and from text mining of abstracts (ExTRI2); counts in brackets are statements of an increase or a decrease

Activated targets (12):
- MTOR (mechanistic target of rapamycin kinase): ExTRI2; PMID 29997504
- INHA (inhibin subunit alpha): ExTRI2 (2 up, 0 down); PMID 11971979
- AR (androgen receptor): ExTRI2; PMID 19345326
- MCL1 (MCL1 apoptosis regulator, BCL2 family member): ExTRI2; PMID 30323630
- ESR1 (estrogen receptor 1): ExTRI2; PMID 28223545
- MYC (MYC proto-oncogene, bHLH transcription factor): ExTRI2; PMID 34094667
- KITLG (KIT ligand): ExTRI2; PMID 28324045
- AKT1 (AKT serine/threonine kinase 1): ExTRI2; PMID 29997504
- PCNA (proliferating cell nuclear antigen): ExTRI2 (3 up, 0 down); PMID 35278611
- NR3C1 (nuclear receptor subfamily 3 group C member 1): ExTRI2; PMID 31645658
- XIAP (X-linked inhibitor of apoptosis): ExTRI2; PMID 30323630
- SF3B2 (splicing factor 3b subunit 2): ExTRI2 (2 up, 0 down); PMID 34611311

Repressed targets (7):
- GSK3B (glycogen synthase kinase 3 beta): ExTRI2 (0 up, 2 down); PMID 34352441
- CTNNB1 (catenin beta 1): ExTRI2; PMID 34352441
- YAP1 (Yes1 associated transcriptional regulator): ExTRI2 (2 up, 1 down); PMID 34970341
- DCTN6 (dynactin subunit 6): ExTRI2 (0 up, 2 down); PMID 35456636
- TP53 (tumor protein p53): ExTRI2; PMID 27249653
- NR0B2 (nuclear receptor subfamily 0 group B member 2): ExTRI2; PMID 29288235, 30323630
- PTPN6 (protein tyrosine phosphatase non-receptor type 6): ExTRI2; PMID 32955171

Targets with no sign in the literature, given a positive sign by the database's default rules (6):
- CCNA1 (cyclin A1): ExTRI2; PMID 37904524
- CDKN1B (cyclin dependent kinase inhibitor 1B): ExTRI2; PMID 35456636
- CREBBP (CREB binding lysine acetyltransferase): ExTRI2; PMID 37904524
- GDF9 (growth differentiation factor 9): ExTRI2; PMID 28860512
- LIMK1 (LIM domain kinase 1): ExTRI2; PMID 16204183
- MYB (MYB proto-oncogene, transcription factor): ExTRI2; PMID 36845743
